# The LydA Holin (LydA Holin) Family (TC 1.E.4)

Transporter Classification Database family. Class 1: Channels/Pores; subclass 1.E: Holins. Superfamily: Holin Holin III Superfamily. 7 transport systems.

1.E.4.1.1  LydA protein E. coli plasmid p15BLydA protein (109 aas; pirS18681)
Protein: Q47424 - LydA - Escherichia coli - 3 TMS - Host cell inner membrane / Multi-pass membrane protein
PMIDs: 2215218, 1945872

1.E.4.1.2  LydC of enterobacterial phage P1
Example: LydC of phage P1 [Proteobacterial viruses]
Protein: Q71TD9 - LydC - Enterobacteria phage P1 - 2 TMS

1.E.4.1.3  Hypothetical protein (113 aas)
Example: Hypothetical protein of Burkholderia phytofirmans [Proteobacteria]
Protein: B2T1Z2 - Putative uncharacterized protein - Burkholderia phytofirmans (strain DSM 17436 / PsJN) - 3 TMS

1.E.4.1.4  Holin of 134 aas and 4 TMSs. The lysis genes encode the holin, peptidase M15A or endolysin, lysB and lysC. Each gene and combinations were cloned into Escherichia coli and the lytic effects were measured. Co-expression of holin and peptidase M15A showed the highest lysis activity. Expression of holin, lysB/C or holin, peptidase M15A, lysB and lysC lysed the E. coli membrane whereas peptidase M15A alone did not. The predicted transmembrane structures of holin and lysB/C indicated they could insert into the bacterial membrane to form pores, affecting cell permeability and causing lysis (Khakhum et al. 2016).
Example: Holin of Burkholderia phage ST79
Protein: R4JJW4 - Uncharacterized protein - Burkholderia phage ST79 - 4 TMS

1.E.4.1.5  
Substrates: protein polypeptide chain
Protein: EFM17689.1

1.E.4.1.6  
Protein: WP_331407757.1

1.E.4.1.7  
Protein: WP_428199733.1